Targeting PDZ domains as potential treatment for viral infections, neurodegeneration and cancer
Targeting PDZ domains as potential treatment for viral infections, neurodegeneration and cancer. Caterina Nardella, et al. Biol Direct. 2021;16:15. PMC8506081, F2

General representation of the cellular localization of the PDZ domains controlling signaling pathways involved in cancer development and progression. (1) Tight junction and Scribble polarity complex. In epithelial cells this complex negatively regulates cell proliferation by inhibiting the expression of the key cell cycle regulator, Cyclin E, and it promotes apoptosis by blocking expression of the apoptosis inhibitor DIAP1. (2) In detail: the Frizzled receptor binds the PDZ domain of Dvl promoting the activation of Wnt signalling, with consequent activation of β-catenin dependent cell proliferation regulating cytoskeletal remodeling and cell migration. As detailed in the text, different inhibitors of Frz-7 and PDZ domain of Dvl interaction were identified and tested. (3) The principal event in tumorigenic activity of E6 protein from High-Risk Human Papillomaviruses derives from its ability to inactivate tumor suppressor p53 protein. The carcinogenic activity of high-risk HPVs is achieved through the interaction between E6 and PDZ domain of SAP-97 and Scribble proteins (4) Syntenin is a PDZ containing protein comprising a tandem of two PDZ domains, involved in cell migration, cytoskeletal rearrangement and metastasis formation. It activates the nuclear factor-kappa B (NF-kB) pathway regulating the expression of genes involved in cell motility and invasion. Monomeric peptide named KSL-128018 is reported as example of inhibitor of PDZ domains of syntenin (see details in the text). (Figure designed through BioRender.com online tool)

Candidate Homo sapiens genes, from OCR of the figure and alias matching: CTNNB1, SCRIB, MAGI1, SRC
